UDP-3-O-[(3R)-3-hydroxyacyl]-N-acetyl-alpha-D-glucosamine (cpd43638) in ModelSEED biochemistry

formula C21H30N3O19P2R, charge -2; SMILES *C[C@@H](O)CC(=O)O[C@H]1[C@H](O)[C@@H](CO)O[C@H](OP(=O)([O-])OP(=O)([O-])OC[C@H]2O[C@@H](n3ccc(=O)[nH]c3=O)[C@H](O)[C@@H]2O)[C@@H]1NC(C)=O

MetaCyc UDP-3R-hydroxyacyl-GlcNAc

Formed in:
- UDP-N-acetylglucosamine + (R)-3-Hydroxyacyl-[acyl-carrier protein] <=> ACP + UDP-3-O-[(3R)-3-hydroxyacyl]-N-acetyl-alpha-D-glucosamine (rxn58062)
Consumed in:
- H2O + UDP-3-O-[(3R)-3-hydroxyacyl]-N-acetyl-alpha-D-glucosamine <=> Acetate + UDP-3-O-[(3R)-3-hydroxyacyl]-alpha-D-glucosamine (rxn60367)